Type: synthetic organic

Targets:
AKT serine/threonine kinase 1 [AKT1] (inhibitor, inhibition; pIC50 8.3; human; PMID 24934808)
AKT serine/threonine kinase 2 [AKT2] (inhibitor, inhibition; pIC50 8.8; human; PMID 24934808)
AKT serine/threonine kinase 3 [AKT3] (inhibitor, inhibition; pIC50 7.4; human; PMID 24934808)

Ligand: pifusertib